Possible Homo sapiens genes, matched automatically to the figure's text: ARNT2, TP53, WAC

Caption: Evolutionary model of non-spatial clustered metastatic ovarian cancer. (CCR: cytokine-cytokine receptor pathway, SCNA: somatic copy number alteration).
Paper: Tumor evolution and intratumor heterogeneity of an epithelial ovarian cancer investigated using next-generation sequencing. Jung-Yun Lee, et al. BMC Cancer. 2015;15:85. PMC4346117, F3
Pathway figure: Evolutionary model of non-spatial clustered metastatic ovarian cancer
